Pathway: L-valine biosynthesis
Organism: Staphylococcus carnosus (strain TM300)

Class: Amino-acid biosynthesis

Sub-pathway: L-valine from pyruvate
Step 2 of 4: Ketol-acid reductoisomerase (NADP(+)), gene ilvC (Sca_1562), UniProt B9DMJ5, EC 1.1.1.86
  (2R)-2,3-dihydroxy-3-methylbutanoate + NADP(+) = (2S)-2-acetolactate + NADPH + H(+) [RHEA:22068]
  (2R,3R)-2,3-dihydroxy-3-methylpentanoate + NADP(+) = (S)-2-ethyl-2-hydroxy-3-oxobutanoate + NADPH + H(+) [RHEA:13493]
  Cofactors: Mg(2+)
  Evidence for the pathway: by sequence model
Step 3 of 4: Dihydroxy-acid dehydratase, gene ilvD (Sca_1559), UniProt B9DMJ2, EC 4.2.1.9
  (2R)-2,3-dihydroxy-3-methylbutanoate => 3-methyl-2-oxobutanoate + H2O [RHEA:24809]
  (2R,3R)-2,3-dihydroxy-3-methylpentanoate => (S)-3-methyl-2-oxopentanoate + H2O [RHEA:27694]
  Cofactors: [2Fe-2S] cluster, Mg(2+)
  Function: Functions in the biosynthesis of branched-chain amino acids. Catalyzes the dehydration of (2R,3R)-2,3-dihydroxy-3-methylpentanoate (2,3-dihydroxy-3-methylvalerate) into 2-oxo-3-methylpentanoate (2-oxo-3-methylvalerate) and of (2R)-2,3-dihydroxy-3-methylbutanoate (2,3-dihydroxyisovalerate) into 2-oxo-3-methylbutanoate (2-oxoisovalerate), the penultimate precursor to L-isoleucine and L-valine, respectively.
  Evidence for the pathway: by sequence model
